Model for SHP-2 regulation of myogenesis
SHP-2 Positively Regulates Myogenesis by Coupling to the Rho GTPase Signaling Pathway. Maria I. Kontaridis, et al. Mol Cell Biol. 2004 Jun;24(12):5340-5352. PMC419889, F8

Model for SHP-2 regulation of myogenesis. SHP-2 associates with p190-B RhoGAP and stimulation of SHP-2's phosphatase activity leads to tyrosyl dephosphorylation of p190-B RhoGAP. Tyrosyl dephosphorylation of p190-B RhoGAP by SHP-2 facilitates the activation of RhoA which promotes muscle-specific gene activation and myogenesis.

Text mining of the figure suggests these Homo sapiens genes: PTPN11, SRF, MYOD1, ARHGAP5
